# Uridine nucleosidase (URH1, YDR400W, UniProt Q04179); also called Uridine ribohydrolase

Organism: Saccharomyces cerevisiae S288C
EC: 3.2.2.3
Location: Cytoplasm. Nucleus
General function: Involved in hydrolase activity, hydrolyzing N-glycosyl compounds
Specific function: Also acts on cytidine

## Reactions
Nicotinamide riboside + water => hydron + D-Ribose + Niacinamide
Adenosine + water => D-Ribose + Adenine
water + Guanosine => D-Ribose + Guanine

## Pathways
NAD metabolism (PW002421); Pyrimidine metabolism (PW002469); Pyrimidine metabolism (ec00240)

## Metabolites
Adenosine; Ribose 1-phosphate; Uracil; Nicotinamide riboside; Uridine; D-Ribose; Niacinamide; Guanosine; Guanine; hydron; Adenine; water

## Gene Ontology
Function: hydrolase activity; hydrolase activity, acting on glycosyl bonds; hydrolase activity, hydrolyzing N-glycosyl compounds; catalytic activity

## References
PMID 12111094, PMID 9169867, PMID 237897, PMID 12748633, PMID 14562095